EC 3.2.1.149: beta-primeverosidase

Reaction catalysed:
- a 6-O-(beta-D-xylopyranosyl)-beta-D-glucopyranoside + H2O = a 6-O-(beta-D-xylopyranosyl)-beta-D-glucopyranose + an alcohol
Comments:
- The enzyme is responsible for the formation of the alcoholic aroma in oolong and black tea.
- In addition to beta-primeverosides [i.e. 6-O-(beta-D-xylopyranosyl)-beta-D-glucopyranosides], it also hydrolyzes 6-O-(beta-D-apiofuranosyl)-beta-D-glucopyranosides and, less rapidly, beta-vicianosides and 6-O-(alpha-L-arabinofuranosyl)-beta-D-glucopyranosides, but not beta-glucosides.
- Geranyl-, linaloyl-, benzyl- and p-nitrophenol glycosides are all hydrolyzed.
Class: Hydrolases (EC 3.-.-.-) > Glycosylases (EC 3.2.-.-) > Glycosidases, i.e. enzymes hydrolyzing O- and S-glycosyl compounds (EC 3.2.1.-)
Rhea reactions: a 6-O-(beta-D-xylopyranosyl)-beta-D-glucopyranoside + H2O = a 6-O-(beta-D-xylopyranosyl)-beta-D-glucopyranose + an alcohol (RHEA:24480)
